Relations of Homo sapiens SBNO1-AS1 in Comparative Toxicogenomics Database, through Pathway Commons

SBNO1-AS1 is affected by gold molecular entity [PMID 34973136].